Reaction: Cis Tetradec 2 enoyl acyl carrier protein (MNXM1091693) = Trans Tetradec 2 enoyl acyl carrier protein (MNXM1091740)
Not balanced or not checked.

The same reaction in each source database:
- BiGG: Cis Tetradec 2 enoyl acyl carrier protein = Trans Tetradec 2 enoyl acyl carrier protein

Names: Fatty acid enoyl isomerase FabM reaction

Source identifiers: BiGG FABM
MetaNetX MNXR157235
